Calcium signaling (SMP0652462)

Organism: Homo sapiens
Category: Signaling

Proteins
Histamine H2 receptor (HRH2, P25021); Neuroendocrine secretory protein 55 (GNAS, O95467); Adenylate cyclase type 1 (ADCY1, Q08828); Cardiac phospholamban (PLN, P26678); Ryanodine receptor 1 (RYR1, P21817); Inositol 1,4,5-trisphosphate receptor type 1 (ITPR1, Q14643); Oxytocin receptor (OXTR, P30559); Epidermal growth factor receptor (EGFR, P00533); Calmodulin-like protein 6 (CALML6, Q8TD86); Stromal interaction molecule 1 (STIM1, Q13586); Calcium release-activated calcium channel protein 1 (ORAI1, Q96D31); Myosin light chain kinase 2, skeletal/cardiac muscle (MYLK2, Q9H1R3); Sodium/calcium exchanger 2 (SLC8A2, Q9UPR5); Calcium uniporter protein, mitochondrial (MCU, Q8NE86); Voltage-dependent L-type calcium channel subunit beta-1 (CACNB1, Q02641); Voltage-dependent N-type calcium channel subunit alpha-1B (CACNA1B, Q00975); Voltage-dependent T-type calcium channel subunit alpha-1I (CACNA1I, Q9P0X4); Phospholipase

Genes in the diagram
HRC, NFATC1, NFATC2

Compounds and other labels in the diagram
Calcium; Cytokine; diacylglycerol; Histamine; Inositol 1,4,5-trisphosphate; Oxytocin; Phosphatidylinositol 4,5-bisphosphate; Protein; Protein kinase A

Summary
Calcium signaling is a highly coordinated cellular process that translates extracellular signals into precise intracellular responses through a network of molecular interactions and transport mechanisms. Activation begins when ligands such as histamine, oxytocin, or epidermal growth factor bind to their respective receptors, triggering G protein-coupled cascades. For example, histamine activates the H2 receptor, which stimulates the Gs protein and subsequently adenylyl cyclase, increasing cAMP levels and activating protein kinase A (PKA). PKA phosphorylates phospholamban, relieving its inhibition of the SERCA pump and promoting calcium reuptake into the endoplasmic reticulum (ER). Concurrently, activation of Gq-coupled receptors like the oxytocin receptor stimulates phospholipase C (PLC), which hydrolyzes phosphatidylinositol 4,5-bisphosphate (PIP2) into diacylglycerol (DAG) and inositol 1,4,5-trisphosphate (IP3). IP3 binds to IP3 receptors on the ER membrane, inducing calcium release into the cytosol. This depletion of ER calcium stores activates stromal interaction molecule (STIM), which translocates to ER-plasma membrane junctions to activate ORAI channels, facilitating extracellular calcium influx through store-operated calcium entry (SOCE). Calcium ions also shuttle between the cytosol, mitochondria, and ER, maintaining cellular calcium homeostasis. Elevated cytosolic calcium binds calmodulin-like proteins, activating downstream effectors such as myosin light chain kinase and nuclear factors of activated T-cells (NFAT), which translocate to the nucleus to regulate gene expression. Together, these pathways integrate to control vital processes including muscle contraction, metabolism, immune responses, and gene transcription, while dysregulation of calcium signaling is associated with various diseases such as cardiovascular disorders and neurodegeneration.

References
PMID 10470851, PMID 14702039, PMID 23506867, PMID 21685886, PMID 23755363, PMID 24430870, PMID 1714721, PMID 7755641, PMID 10371214, PMID 9860993